Unassigned in Escherichia coli SE15
Subsystem of iECSF_1327, a genome-scale metabolic model of Escherichia coli SE15. It holds 27 reactions and 33 genes.

reaction | equation | compartment | EC | gene rule | PMID
Aconitate isomerase (spontaneous) | Trans-Aconitate ⇌ Cis-Aconitate | cytosol | 5.3.3.7 | none (spontaneous) | -
Trans-aconitate methyltransferase | Trans-Aconitate + S-Adenosyl-L-methionine → E-3-carboxy-2-pentenedioate 6-methyl ester + S-Adenosyl-L-homocysteine | cytosol | 2.1.1.144 | ECSF_1417 | -
Apolipoprotein N-acyltransferase (phosphatidylethanolamine, periplasm) | Applipoprotein + Phosphatidylethanolamine (dihexadecanoyl, n-C16:0) → 2-Acyl-sn-glycero-3-phosphoethanolamine (n-C16:0) + Lipoprotein | periplasm | - | ECSF_0595 and ECSF_1537 | -
Apolipoprotein N-acyltransferase (phosphatidylglycerol, periplasm) | Applipoprotein + Phosphatidylglycerol (dihexadecanoyl, n-C16:0) → 2-Acyl-sn-glycero-3-phosphoglycerol (n-C16:0) + Lipoprotein | periplasm | - | ECSF_0595 and ECSF_1537 | -
Carbamate kinase | ATP + CO2 + Ammonium ⇌ ADP + Carbamoyl phosphate + 2 H+ | cytosol | 2.7.2.2 | ECSF_0483 or ECSF_0300 or ECSF_2670 | -
Catalase | 2 Hydrogen peroxide → 2 H2O + O2 | cytosol | 1.11.1.21, 1.11.1.6 | ECSF_1593 or ECSF_3804 | - Closed in the default model.
Choline dehydrogenase | Choline + NAD+ → Betaine aldehyde + H+ + NADH | cytosol | 1.1.1.1 | ECSF_0289 | -
Betaine-aldehyde dehydrogenase | Betaine aldehyde + H2O + NAD+ → Glycine betaine + 2 H+ + NADH | cytosol | 1.2.1.8 | ECSF_0290 | -
Betaine-aldehyde dehydrogenase | Betaine aldehyde + H2O + NADP+ → Glycine betaine + 2 H+ + NADPH | cytosol | 1.2.1.8 | ECSF_0290 | -
Cyanide sulfurtransferase | Hydrogen cyanide + Thiosulfate → H+ + Sulfite + Thiocyanate | cytosol | 2.8.1.1 | ECSF_3244 | -
DsbA protein reoxidation reaction (aerobic) | Periplasmic protein disulfide isomerase I (reduced) [periplasm] + Ubiquinone-8 [cytosol] → Periplasmic protein disulfide isomerase I (oxidized) [periplasm] + Ubiquinol-8 [cytosol] | several | - | ECSF_3712 and ECSF_1130 | -
DsbA protein reoxidation reaction (anaerobic) | Periplasmic protein disulfide isomerase I (reduced) [periplasm] + Menaquinone 8 [cytosol] → Periplasmic protein disulfide isomerase I (oxidized) [periplasm] + Menaquinol 8 [cytosol] | several | - | ECSF_3712 and ECSF_1130 | -
DsbC:glutathione thiotransferase | Protein disulfide isomerase II (oxidized) + 2 Reduced glutathione → Protein disulfide isomerase II (reduced) + Oxidized glutathione | periplasm | - | ECSF_2688 | -
DsbD reductase | Fused thiol:disulfide interchange protein (oxidized) + Reduced thioredoxin → Fused thiol:disulfide interchange protein (reduced) + Oxidized thioredoxin | cytosol | - | (ECSF_4024 and ECSF_2421) or (ECSF_4024 and ECSF_3620) | -
DsbG:glutathione thiotransferase | Periplasmic disulfide isomerase/thiol-disulphide oxidase (oxidized) + 2 Reduced glutathione → Periplasmic disulfide isomerase/thiol-disulphide oxidase (reduced) + Oxidized glutathione | periplasm | - | ECSF_0546 | -
Flavodoxin reductase (NADPH) | 2 Flavodoxin semi oxidized + NADPH → 2 Flavodoxin reduced + H+ + NADP+ | cytosol | - | (ECSF_0622 and ECSF_3784) or (ECSF_2690 and ECSF_3784) | -
Glutaredoxin reductase | Glutaredoxin (oxidized) + 2 Reduced glutathione → Glutaredoxin (reduced) + Oxidized glutathione | cytosol | 1.8.4.2 | ECSF_0963 or ECSF_3446 or ECSF_1516 or ECSF_0774 | -
Glutathione peridoxase | 2 Reduced glutathione + Hydrogen peroxide → Oxidized glutathione + 2 H2O | cytosol | 1.11.1.9 | ECSF_1571 | -
HCO3 equilibration reaction | CO2 + H2O ⇌ H+ + Bicarbonate | cytosol | 4.2.1.1 | ECSF_0139 | -
Phosphonate hydrogenase (periplasm) | H2O + Phosphonate → Hydrogen + Phosphate | periplasm | - | ECSF_0344 | -
Superoxide dismutase | 2 H+ + 2 Superoxide anion → Hydrogen peroxide + O2 | cytosol | 1.15.1.1 | ECSF_3769 or ECSF_1518 | - Closed in the default model.
Superoxide dismutase | 2 H+ + 2 Superoxide anion → Hydrogen peroxide + O2 | periplasm | 1.15.1.1 | ECSF_1509 | - Closed in the default model.
Selenophosphate synthase | ATP + H2O + Selenide → AMP + Phosphate + Selenophosphate | cytosol | 2.7.9.3 | ECSF_1624 | -
Hydrogen peroxide reductase (thioredoxin) | Hydrogen peroxide + Reduced thioredoxin → 2 H2O + Oxidized thioredoxin | cytosol | 1.11.1.15, 1.11.1.16 | (ECSF_2333 and ECSF_3620) or (ECSF_2333 and ECSF_2421) or ECSF_1571 | -
Oxamate transcarbamoylase | Oxalureate + Phosphate → Carbamoyl phosphate + Oxamate | cytosol | 2.1.3.5 | - | -
Uricase | 2 H2O + O2 + Urate → Allantoin + CO2 + Hydrogen peroxide | cytosol | 1.7.3.3 | - | -
Flavodoxin reductase (NADPH) | Flavodoxin (oxidized) - obsolete + H+ + NADPH → Flavodoxin (reduced) - obsolete + NADP+ | cytosol | 1.19.1.1 | (ECSF_0622 and ECSF_3784) or (ECSF_2690 and ECSF_3784) | -